Text mining of the figure suggests these Homo sapiens genes: PPOX, LYST

Caption: Scheme of the Flavonoid Pathway in Arabidopsis.The flavonoid pathway leads to the formation of three major compounds: PAs that get brown after oxidation, flavonol glycosides, and anthocyanins. Enzymes are represented in uppercase boldface letters, the corresponding mutants in lowercase italic letters, and the regulatory mutants in parentheses. ANR, anthocyanidin reductase; CE, condensing enzyme; CHI, chalcone isomerase; CHS, chalcone synthase; DFR, dihydroflavonol reductase; F3H, flavanone 3-hydroxylase; F3′H, flavanone 3′-hydroxylase; FLS, flavonol synthase; GT, glycosyltransferase; LDOX, leucoanthocyanidin dioxygenase; POD, peroxidase; PPO, polyphenol oxidase; tt(g), transparent testa (glabra). (Adapted from Debeaujon et al., 2003.)
Paper: TRANSPARENT TESTA10 Encodes a Laccase-Like Enzyme Involved in Oxidative Polymerization of Flavonoids in Arabidopsis Seed Coat. Lucille Pourcel, et al. Plant Cell. 2005 Nov;17(11):2966-2980. PMC1276023, F1
Pathway figure: Scheme of the Flavonoid Pathway in Arabidopsis.The flavonoid pathway leads to the formation of three major compounds: PAs that get brown after oxidation, flavonol glycosides, and anthocyanins
